Immune regulatory functions of EVs [13]
Large extracellular vesicles and blebbisomes in cancer: emerging and translational opportunities highlights. Xin Zhang, et al. Cell Commun Signal. 2026;24(NA). PMC12905855, F4

Immune regulatory functions of EVs [13]. a lEVs transport cytokines (e.g., IL-6, IL-8, IL-33, CCL12, TGF-β) and immunoregulatory proteins (e.g., ENO1, PKM2, SDC4), activating signaling pathways such as gp130/STAT3, which drive macrophage polarization toward an M2 immunosuppressive phenotype. This polarization promotes angiogenesis and enhances tumor invasion and metastatic dissemination. b Immunomodulatory surface molecules on EVs—including immune checkpoint ligands such as PD-L1 and CTLA-4, as well as apoptosis-inducing ligands FASL and TRAIL—engage their corresponding receptors on T cells and natural killer (NK) cells, suppressing their cytotoxic activity or initiating apoptosis. c lEVs bearing multiple inhibitory ligands, such as PD-L1, PD-L2, B7-H3, and VISTA, can concurrently modulate diverse immune cell subsets. Notably, PD-L1 not only inhibits T cell responses but also induces DNA damage and lipid metabolic dysfunction, thereby promoting T cell senescence and exhaustion. d CD47 on lEV surfaces interacts with its receptor on T cells and phagocytes, delivering a “don’t eat me” signal that enables immune evasion. e Ectonucleotidases CD39 and CD73 convert extracellular ATP into adenosine, a potent immunosuppressive metabolite that impairs cytotoxic T lymphocyte (CTL) activity and diminishes antigen-presenting capacity in dendritic cells (DCs). f Regulatory T cell–derived EVs transport miRNAs that inhibit CD4⁺ T cell activation (e.g., miR-155, miR-21) or modulate cytokine production by acting on DCs (e.g., miR-150-5p, miR-142-3p). g Surface-bound TGF-β on EVs interacts with betaglycan, activating Tregs and myeloid-derived suppressor cells (MDSCs) while downregulating the activating receptor NKG2 on NK cells. h EVs presenting NKG2 ligands—such as MICA/B and HLA-E—can further downregulate NKG2 on NK cells and impair DC maturation and function

Automatic matches of the figure's words to Homo sapiens gene names (unchecked): STAT3, MTOR, SOCS1, PTEN, CD4, CD80, CD86, MICA, HLA-E, ENO1, SDC4, COL12A1, CAPG, FGR, FAS, CCL2, CD47
